Organism: Homo sapiens
Source: DisGeNet, disease

Members (2):
CLOCK, GRM8

Category: Alcohol Withdrawal Delirium